Organism: Mycobacterium bovis (strain BCG / Pasteur 1173P2)

Sub-pathway: UMP from uracil
Step 1 of 1: Uracil phosphoribosyltransferase, gene upp (BCG_3374c), UniProt A1KNZ5, EC 2.4.2.9
  UMP + diphosphate = 5-phospho-alpha-D-ribose 1-diphosphate + uracil [RHEA:13017]
  Cofactors: Mg(2+)
  Regulation: Allosterically activated by GTP.
  Evidence for the pathway: by sequence model

Pathway: UMP biosynthesis via salvage pathway (pyrimidine metabolism) in Mycobacterium bovis (strain BCG / Pasteur 1173P2).
